glycogen degradation locus of Pontibacter sp. SGAir0037 (PUL0748)
============================================================

Experimentally studied polysaccharide utilization locus (dbCAN-PUL).
Substrate: glycogen
Direction: degradation
Organism: Pontibacter sp. SGAir0037
Genome: NZ_CP028092.1, 2624663-2654379
Loci: C1N53_RS10675-C1N53_RS10740 (C1N53_10835-C1N53_10900)
Evidence: Reducing End Assay, HPAEC-PAD
PMID: 38930854
CAZyme families: CBM48|GH13_10,CBM48|GH13_9,GH13,GH13_16,GH13_26,GH13_3,GH57,GH77,GH97

Genes in order:

C1N53_RS10675, 1-1569 (+): DUF6377 domain-containing protein
C1N53_RS10680, 1991-5014 (+): transporter, TC 1.B.14.6.1
C1N53_RS10685, 5027-6517 (+): RagB/SusD family nutrient uptake outer membrane protein
C1N53_RS10690, 6530-7615 (+): SusE domain-containing protein
C1N53_RS10695, 7740-9188 (+): CAZyme, GH13
C1N53_RS10700, 9233-10600 (+): CAZyme, GH13
C1N53_RS10705, 10772-12910 (+): CAZyme, GH97
C1N53_RS10710, 13050-15503 (-): CAZyme, CBM48 + GH13_9
C1N53_RS10715, 15496-18828 (-): CAZyme, GH13_16
C1N53_RS10720, 18989-20959 (-): CAZyme, GH13_3
C1N53_RS10725, 21216-23045 (+): CAZyme, CBM48 + GH13_10
C1N53_RS10730, 23045-25468 (+): CAZyme, GH57
C1N53_RS10735, 25477-28206 (+): CAZyme, GH13_26
C1N53_RS10740, 28203-29717 (+): CAZyme, GH77